Ankzf1: innate immunity interactions
Curated in InnateDB. Organism: Mus musculus.

- Complex of 291 interactors (physical association; G3bp1 rna, Mug1 rna, Sepsecs rna, Kif24 rna, Rtn3 rna, Tmem210 rna, Bpifb5 rna, Bcas1 rna, Mamld1 rna, 4933411K16Rik rna, Mfge8 rna, Tead3 rna, Cope rna, P4htm rna, Dnttip1 rna, Rab11fip2 rna, Dnajc10 rna, Src rna, Fbxo28 rna, Fstl4 rna, Mrpl15 rna, Zc3h10 rna, Mob3b rna, Mt4 rna, Bdkrb1 rna, Hmox1 rna, 6030452D12Rik rna, Ubr3 rna, Ikbke rna, Ctnna1 rna, Dcaf7 rna, Kndc1 rna, Camk1g rna, Dcaf5 rna, Hira rna, Ranbp2 rna, Kpnb1 rna, Mink1 rna, BC025446 rna, 1700019G17Rik rna, Ddx17 rna, Taar9 rna, Pgf rna, Mapk8ip2 rna, Rps2 rna, Slc25a4 rna, Chid1 rna, Slc25a1 rna, Pycrl rna, Tmprss3 rna, Gm6460 rna, Draxin rna, Tnxb rna, Fus rna, Rangap1 rna, Stk17b rna, Gtpbp6 rna, Fgfr4 rna, Miox rna, 2310061C15Rik rna, Tnrc6c rna, Nlrc5 rna, Epn1 rna, Dlst rna, Neu1 rna, Asb13 rna, Rere rna, Luc7l2 rna, Srsf1 rna, Ccnc rna, Ebf4 rna, Chd4 rna, Mknk2 rna, Hadh rna, Scarf2 rna, 2310036O22Rik rna, Acsf2 rna, Cxcr4 rna, Ddi2 rna, Mtch2 rna, Zfp692 rna, Ifngr2 rna, March6 rna, Rundc3a rna, Snhg3 rna, Kpna2 rna, Sox15 rna, BC005537 rna, Hdac10 rna, Pcsk7 rna, Npm3 rna, Pfkl rna, Gabarap rna, Serpina10 rna, Ddx51 rna, Sdk2 rna, Csnk1g2 rna, Pi4ka rna, Rnf115 rna, Sumo3 rna, Gnpat rna, Masp2 rna, Tbrg4 rna, Vamp2 rna, Sdf2l1 rna, Alg9 rna, Cth rna, Parvg rna, Tssk5 rna, Sh3rf1 rna, Zranb2 rna, Sec24c rna, Recql5 rna, Psmd6 rna, Parl rna, Rsl24d1 rna, Rnf5 rna, Mdn1 rna, Rab4b rna, Rexo1 rna, Thumpd3 rna, Atp13a2 rna, Pou2af1 rna, Timm23 rna, Chd3 rna, Tmbim6 rna, Ifrd2 rna, Srsf5 rna, Gnas rna, Smg5 rna, Hnrnpab rna, Mal rna, Pex19 rna, Srpr rna, Rnf4 rna, Olfr1163 rna, Traf2 rna, Bap1 rna, Aspa rna, Shisa5 rna, Acaca rna, Ddx50 rna, Olfr684 rna, Rbx1 rna, Coq6 rna, Dtnb rna, Eif4g1 rna, Morc2a rna, Opn5 rna, Anapc2 rna, Lrrc33 rna, Rabggtb rna, Pdia6 rna, Tcf3 rna, Glt8d1 rna, Wdr61 rna, Inhbb rna, Adnp2 rna, Ilf3 rna, Ubp1 rna, Ranbp3 rna, R3hdm1 rna, Mcm7 rna, Xrn2 rna, Hiat1 rna, Mcm4 rna, Pa2g4 rna, P2rx4 rna, Dand5 rna, Slc29a1 rna, Elovl1 rna, Ccna2 rna, Rbm38 rna, Dtymk rna, Appbp2 rna, ORF61 rna, Mef2d rna, Mkrn1 rna, Tkt rna, Ddx49 rna, Dgkz rna, Amy1 rna, Nat10 rna, Ankzf1 rna, Cabin1 rna, Ptp4a2 rna, Lactb2 rna, Pml rna, Imp3 rna, Polr2d rna, Bst2 rna, Emd rna, 2010204K13Rik rna, D4Wsu53e rna, Lrrc71 rna, Rcl1 rna, Arhgap23 rna, Ahcy rna, Bhlhe40 rna, Cyb5r1 rna, Bag3 rna, Ivns1abp rna, Lphn1 rna, Ak2 rna, Spcs3 rna, Tug1 rna, Nedd8 rna, B4galt1 rna, Pitpnm2 rna, 2410001C21Rik rna, Actc1 rna, Rasal1 rna, Rnf123 rna, TDPOZ1 rna, 1300001I01Rik rna, Xrcc6bp1 rna, Rer1 rna, Cyb5b rna, Pcnp rna, Stmn1 rna, Nup62 rna, Gna11 rna, Ncapd2 rna, Dpp7 rna, Vipas39 rna, Arfgap1 rna, Cd72 rna, Mll2 rna, Klhdc2 rna, Mll3 rna, Rmnd1 rna, 2810008D09Rik rna, Wdr77 rna, Slc35c2 rna, Tlk2 rna, Pdcd6 rna, Irf3 rna, Rgl2 rna, Rrnad1 rna, Clk1 rna, BC005624 rna, Zcchc17 rna, Fermt3 rna, Dync1li1 rna, Ing4 rna, Ace rna, Mettl22 rna, Tef rna, Dnaja3 rna, Pafah1b3 rna, Pdcd11 rna, Atp2a1 rna, Sall1 rna, Ctsa rna, Atg4d rna, Rbm6 rna, Slc25a12 rna, Psmb7 rna, Dctn2 rna, Ino80 rna, Chtop rna, Fbxl3 rna, Bmi1 rna, Csnk1d rna, Arl1 rna, Clcn4-2 rna, Tuba3a rna, Oxct1 rna, Trim25 rna, Tbc1d23 rna, Pnp rna, Mbtd1 rna, Trim11 rna, Akt3 rna, Kif1c rna, Prpsap1 rna, Smap2 rna, Larp1 rna, Olfr456 rna, Supt4h1 rna, Spata2 rna, Uhrf1bp1l rna, Sae1 rna). rna immunoprecipitation, B cell, spleen, PMID 23553835